# CACNG4
Organism: Homo sapiens
Identifier: Q9UBN1
Protein name: Voltage-dependent calcium channel gamma-4 subunit

Regulation collected from pathway and interaction resources:
- ESR1 (Estrogen receptor) regulates transcription of CACNG4 [HTRIdb, PAZAR, ReMap, DoRothEA confidence B; PMID 18414489]

Intercellular roles and location: cell surface, intracellular, ion channel, plasma membrane, transmembrane, transporter